Pathway figure: Schematic picture of possible interference mechanisms of klohto with insulin signaling pathway in 3T3-L1 differentiated cells
Paper: Klotho induces insulin resistance possibly through interference with GLUT4 translocation and activation of Akt, GSK3β, and PFKfβ3 in 3T3-L1 adipocyte cells. Mohamad Hasannejad, et al. Res Pharm Sci. 2019 Aug;14(4):369-377. PMC6714116, F5

Caption: Schematic picture of possible interference mechanisms of klohto with insulin signaling pathway in 3T3-L1 differentiated cells. The exact interconnection points of klotho with insulin receptor or intracellular signaling mediators have not been elucidated; however, our results indicated inhibitory effects of klotho on Akt, GSK3β, and PFK-3β phosphorylation. These factors are involved in the adipocytes metabolism and survival and it appears that klotho affects most of this processes. Akt, protein kinase B; GSK3, glycogen synthase kinase-3; PFK, phosphofructokinase; GLUT4, glucose transporter type 4.
